Resistance to Photodynamic Therapy (PDT) in Vulvar Cancer
Mechanisms of Resistance to Photodynamic Therapy (PDT) in Vulvar Cancer. Beata Joanna Mossakowska, et al. Int J Mol Sci. 2022 Apr;23(8):4117. PMC9028356, F1

Heme metabolism pathway. ALA is normally synthetized in the mitochondrial matrix by combining glycine with succinyl-CoA in a reaction catalyzed by ALA synthase (ALAS). After passing into the cytoplasm, ALA is converted into coproporphyrinogen III (CPGIII) as a result of numerous changes. Exogenously administered 5-ALA is delivered to the cytoplasm of cells by peptide transporter 1 and 2 (PEPT1 and PEPT2). CPGIII is transported to the intermembrane space of mitochondria where it is converted by coproporphyrinogen oxidase (CPOX) to protoporphyrinogen IX (PPGIX) and then in the mitochondrial matrix to PpIX by protoporphyrinogen oxidase (PPOX). Next, ferrochelatase (FECH) leads to the formation of heme by incorporating iron into PpIX. PpIX and heme can be released from the cell via the ABCG2 transporter. Heme in the cell is used to create hemoproteins or it is degraded by heme oxygenase (HO), leading to the release of biliverdin, CO, and Fe2+. Iron ions may be bound and stored by ferritin. Biliverdin is converted to bilirubin by biliverdin reductase (BVR). ABCB10—ABC subfamily B member 10; ALAD—5-aminolevulinic acid synthase dehydratase; HMB—hydroxymethylbilane; MFRN—mitoferrin; PBG—porphobilinogen; PBGD—porphobilinogen deaminase; PBR—peripheral-type benzodiazepine receptor; SLC25A38—solute carrier family member 38; TCA—tricarboxylic acid; UPGIII—uroporphyrinogen III; UROD—uroporphyrinogen decarboxylase; UROS—uroporphyrinogen III synthase.

Text mining of the figure suggests these Homo sapiens genes: ABCB10, FECH, CPOX, PPOX, ABCB6, SLC25A38, ABCG2, ALAD, UROD, HMBS, UROS
